RNF14 (ring finger protein 14)
Signalling relations curated in SPIKE. Organism: Homo sapiens.

- Interacts with: NCOA4 (IP) [PMID 16713569]; UBE2E3 (Y2H) [PMID 19549727]; UBE2D3 (Y2H) [PMID 19549727]; UBE2D2 (Y2H) [PMID 19549727]; UBE2E1 (Y2H) [PMID 19549727]; UBE2D1 (Y2H) [PMID 19549727]; UBE2V1 (Y2H) [PMID 19549727]; AR (IP) [PMID 10085091, 16713569, 19345326]; TENT5A (IP) [PMID 15231748, 16713569]; UBE2L6 (Y2H) [PMID 19549727]; UBE2D4 (Y2H) [PMID 19549727]